6-oxocamphor hydrolase
EC 3.7.1.18
Class: Hydrolases > Acting on carbon-carbon bonds > In ketonic substances
Systematic name: bornane-2,6-dione hydrolase
Also called: OCH; camK (gene name)

## Reaction
  bornane-2,6-dione + H2O = [(1S)-4-hydroxy-2,2,3-trimethylcyclopent-3-enyl]acetate

## Reactions in KEGG
  Bornane-2,6-dione + H2O <=> [(1S)-4-Hydroxy-2,2,3-trimethylcyclopent-3-enyl]acetate (R10051)

## Substrates
  bornane-2,6-dione; H2O

## Products
  [(1S)-4-hydroxy-2,2,3-trimethylcyclopent-3-enyl]acetate

## Pathways
  Pinene, camphor and geraniol degradation (map00907)

## Comment
  Isolated from Rhodococcus sp. The bornane ring system is cleaved by a retro-Claisen reaction to give the enol of alpha-campholonate. When separate from the enzyme the enol is tautomerised to the keto form as a 6:1 mixture of [(1S,3R)-2,2,3-trimethyl-4-oxocyclopentyl]acetate and [(1S,3S)-2,2,3-trimethyl-4-oxocyclopentyl]acetate.

## Orthologs
  6-oxocamphor hydrolase (camK, K20765)

## History
  EC 3.7.1.18 created 2012

## References
  Grogan G et al. The desymmetrization of bicyclic beta -diketones by an enzymatic retro-Claisen reaction. A new reaction of the crotonase superfamily. J Biol Chem 276:12565-72 (2001) PMID:11278926
  Whittingham JL et al. The 2-A crystal structure of 6-oxo camphor hydrolase. New structural diversity in the crotonase superfamily. J Biol Chem 278:1744-50 (2003) PMID:12421807
  Leonard PM and Grogan G. Structure of 6-oxo camphor hydrolase H122A mutant bound to its natural product, (2S,4S)-alpha-campholinic acid: mutant structure suggests an atypical mode of transition state binding for a crotonase homolog. J Biol Chem 279:31312-7 (2004) PMID:15138275
